Possible Homo sapiens genes, matched automatically to the figure's text: KEAP1, CUL3, RBX1, MIR617, MIR1207, MIR3651, MIR29B1

Caption: The Nrf2 pathway is regulated at multiple levels by different microRNAs. The Nrf2 pathway has two important players: the Nrf2 transcription factor and its inhibitor, the Kelch-like ECH-associated protein 1 (Keap1) protein. The Nrf2 interaction with Keap1 leads to the further binding of Cullin 3 (Cul3) and RING-box protein 1 (Rbx1) proteins and the ubiquitination of Nrf2 proteins, resulting in proteasomal degradation. If Nrf2 does not bind to Keap1, it binds to the antioxidant response element (ARE)-containing promoter regions, and, by forming a complex with small V-Maf Avian Musculoaponeurotic Fibrosarcoma Oncogene (sMaf) and cAMP response element-binding protein (CREB)-binding protein (CBP), it leads to the further activated transcription of its targeted genes. MicroRNAs suppress Keap1/Nrf2 signaling at multiple levels. MiR-27a, miR-141 miR-144, miR-153, miR-200a, miR-432, and miR-23a repress the translation of Keap1 messenger RNA (mRNA), thus allowing for Nrf2 activation. MiR-155, miR-144, miR-28, miR-365-1, miR-93, miR-153, miR-27a, miR-142, miR-29-b1, miR-340, and miR-34a, either through direct repression of Nrf2 mRNA in a Keap1-independent manner or by enhancing the Keap1 cellular level, inhibit Nrf2 activity. MiR-181a, miR-193b, miR-424, and miR-125b stimulate Nrf2 activation most probably by repressing its activators. The Keap–Nrf2 interaction leads to the repression of miR-181c, which is involved in the Nuclear factor kappa light chain enhancer of activated B cells (NF-κB) signaling pathway. MiR-200a inhibits the ubiquitination of Nrf2, thus protecting it from degradation. Nrf2, in addition to the classical targeted genes, can also stimulate the expression of the miRNA-encoding DNA region. The Keap1 protein structure was taken from the http://www.rcsb.org database [,] and the Nrf2 structure was taken from the http://www.cisreg.ca/tfe/structures/NFE2L2-4780-1jnmB.pdb.png online tool.
Paper: The Role of Nrf2 Activity in Cancer Development and Progression. Alina-Andreea Zimta, et al. Cancers (Basel). 2019 Nov;11(11):1755. PMC6896028, Figure 2
Pathway figure: The Nrf2 pathway is regulated at multiple levels by different microRNAs
